Gip
Organism: Rattus norvegicus
Protein name: Gastric inhibitory polypeptide

Receptors in cell-cell communication lists:
- Gipr (Gastric inhibitory polypeptide receptor): listed by ConnectomeDB2025; PMID 12627975, 17715056, 7589426, 8795084